The Wound Healing through Noncoding RNA Interplay and GSK-3B/NFKB Signaling Interaction
Modulation of the Wound Healing through Noncoding RNA Interplay and GSK-3β/NF-κB Signaling Interaction. Xianyi Wang, et al. Int J Genomics. 2021;2021:9709290. PMC8413067, F1

Noncoding RNAs and NF-κB signaling pathway. Lipopolysaccharide (LPS), tumor necrosis factor-α (TNF-α), and C-X-C motif chemokine ligand 12 (CXCL12) can activate the NF-κB signaling pathway via the upregulation of IκB kinase (IKK). The noncoding RNAs that stimulate or inhibit the activation and cytoplasm-nucleus transport of NF-κB are shown in the figure. Consequently, these noncoding RNAs can be classified into proinflammatory noncoding RNAs and anti-inflammatory noncoding RNAs, according to their roles in the NF-κB signaling pathway.

Automatic matches of the figure's words to Homo sapiens gene names (unchecked): HOXA-AS2, NKILA, TNF, BCL10, IKBKB, CXCL12, CXCR4, MT-CO2, AGER
